APPL1
Type: protein
Organism: Homo sapiens
Identifier: Q9UKG1
Protein name: DCC-interacting protein 13-alpha

Curated causal relations that act on it:
- ADIPOR1 (Adiponectin receptor protein 1) up-regulates APPL1 by binding.
  Evidence (PMID 16622416; Homo sapiens): Appl1 interacts with adiponectin receptors in mammalian cells and the interaction is stimulated by adiponectin.
- ADIPOR2 (Adiponectin receptor protein 2) up-regulates APPL1 by binding.
  Evidence (PMID 16622416; Homo sapiens): Appl1 interacts with adiponectin receptors in mammalian cells and the interaction is stimulated by adiponectin.